Text mining of the figure suggests these Homo sapiens genes: IL10, TSC1, IL2, RHEB

Caption: Mechanisms employed by Mtb proteins to manipulate host immune signaling, epigenetic regulation, autophagy, and oxidative responses for intracellular survival: Mtb activates IL-10/IL10R-mediated signaling pathways involving PI3K, Akt, TSC1/2, Rheb, and mTORC1, resulting in suppression of autophagy and enhanced bacterial persistence. Mtb virulence factors including PPE2, Ndk, PtpB, ESAT-6, EIS, RV1988, RV2966c, and RV3423.1 interfere with host antimicrobial mechanisms by inducing phagosomal leakage, inhibiting reactive oxygen species (ROS) production, and reducing inducible nitric oxide synthase (iNOS)-mediated nitric oxide (NO) generation. Simultaneously, bacterial proteins manipulate host epigenetic machinery through histone methylation, DNA methylation, and histone acetylation alterations, thereby modulating inflammatory gene transcription and suppressing innate immune responses. Collectively, these coordinated immune evasion mechanisms establish a favorable intracellular niche that promotes long-term survival of Mtb within macrophages
Paper: Epigenetic Reprogramming by Mycobacterium tuberculosis Secretory Proteins: Implications for Pathogenesis and Therapy. Krishna RV, et al. Antibiotics (Basel). 2026 Jun;15(6). PMC13295639, F1
Pathway figure: Epigenetic Reprogramming by Mycobacterium tuberculosis Secretory Proteins: Implications for Pathogenesis and Therapy
